iE2348C_1286: Tryptophan metabolism
Organism: Escherichia coli O127:H6 str. E2348/69
1 reaction and 1 gene.

1. Tryptophan transaminase, EC 2.6.1.27
   2-Oxoglutarate + L-Tryptophan <=> L-Glutamate + Indolepyruvate C11H8NO3  (cytosol)
   Genes: E2348C_RS23525